# EGFR+ERBB2
Organism: Homo sapiens
Identifier: complex of P00533_P04626

Regulation collected from pathway and interaction resources:
EGF (Pro-epidermal growth factor) activates EGFR+ERBB2 [CellChatDB, DLRP, Guide2Pharma, HPMR, KEGG-MEDICUS; PMID 10788520, 12093292, 12297050, 12620237, 15620700, 16274239, 6289330]
AREG (Amphiregulin) acts on EGFR+ERBB2 [CellChatDB, DLRP, Guide2Pharma, HPMR; PMID 10085134, 2466334]
BTC (Probetacellulin) acts on EGFR+ERBB2 [CellChatDB, DLRP, Guide2Pharma, HPMR; PMID 8144591, 9528863]
EREG (Proepiregulin) acts on EGFR+ERBB2 [CellChatDB, DLRP, Guide2Pharma, HPMR; PMID 8626392, 9419975]
TGFA (Protransforming growth factor alpha) acts on EGFR+ERBB2 [CellChatDB, DLRP, Guide2Pharma, HPMR; PMID 12297049, 3018723]
HBEGF (Proheparin-binding EGF-like growth factor) acts on EGFR+ERBB2 [CellChatDB, DLRP, Guide2Pharma, HPMR; PMID 12725245]

Intercellular roles and location: adhesion, cell adhesion, cell surface, cell surface ligand, extracellular, intracellular, plasma membrane, plasma membrane transmembrane, receptor, transmembrane